Pathway figure: Proposed Model - LPCAT1 Links Genetic Alterations of Key Components of the Growth Factor Receptor Machinery with Plasma Membrane Remodeling to Drive Tumor Growth, Generating an Actionable Dependency across Cancers
Paper: Oncogene amplification in growth factor signaling pathways renders cancers dependent on membrane lipid remodeling. Junfeng Bi, et al. Cell Metab. ;30(3):525-538.e8. PMC6742496, F7
Candidate Homo sapiens genes, from OCR of the figure and alias matching: EGFR, LPCAT1, PC

Caption: EGFR amplification/ mutations, the most common growth factor receptor alternations in cancer (over 50% in GBMs), upregulates LPCAT1 and activates membrane lipid remodeling pathway in GBM. LPCAT1 itself was also found frequently amplified across cancers, including lung cancers, ovarian cancers, bladder cancers, and invasive breast cancers, with a DNA copy-number increase in about 30% TCGA reported pan-cancer patients. Significant co-occurrence of genomic alternations between LPCAT1 and genes in growth factor pathways was identified in TCGA pan-cancer datasets containing a total of 10,967 patient samples from 33 cancer types. LPCAT1-mediated phospholipid remodeling further supports the sustained oncogenic activity of grow factor receptors on plasma membrane of tumor cells both in vitro and in vivo, generating an actionable dependency across cancers.
